Target: PCDHGC4
Organism: Homo sapiens
Identifier: Q9Y5F7
Protein name: Protocadherin gamma-C4

Regulation collected from pathway and interaction resources:
1. PCDHGC4 (Protocadherin gamma-C4) acts on PCDHGC4 [CellChatDB; PMID 32694982, 35253643]
2. PCDHA10 (Protocadherin alpha-10) activates PCDHGC4 [SIGNOR; PMID 16697637]
3. PCDHA2 (Protocadherin alpha-2) activates PCDHGC4 [SIGNOR; PMID 16697637]
4. AR (Androgen receptor) regulates transcription of PCDHGC4 [HTRIdb; PMID 20610535]

Intercellular roles and location: adhesion, cell adhesion, cell surface, cell surface ligand, intracellular, plasma membrane, plasma membrane transmembrane, receptor, transmembrane